# Autographiviridae DNA polymerase exonuclease subunit
KEGG ortholog K27256
